Drug: Exenatide (JAN/USAN/INN)
KEGG drug D04121
Also called: Byetta (TN)

[Properties]
Formula: C184H282N50O60S
Exact mass: 4184.0273
Mol weight: 4186.57
Type: Peptide
Sequence: His Gly Glu Gly Thr Phe Thr Ser Asp Leu Ser Lys Gln Met Glu Glu Glu Ala Val Arg Leu Phe Ile Glu Trp Leu Lys Asn Gly Gly Pro Ser Ser Gly Ala Pro Pro Pro Ser

[Efficacy]
Antidiabetic, Glucagon-like peptide 1 (GLP-1) receptor agonist

[Diseases]
Type 2 diabetes mellitus

[Targets]
GLP1R

[Pathways of the targets]
Neuroactive ligand-receptor interaction (hsa04080)
Insulin secretion (hsa04911)

[Class]
Antidiabetic agent
DG02044  Hypoglycemic agent
DG01493  GLP-1 receptor agonist

[Classification]
Anatomical Therapeutic Chemical (ATC) classification > A ALIMENTARY TRACT AND METABOLISM > A10 DRUGS USED IN DIABETES > A10B BLOOD GLUCOSE LOWERING DRUGS, EXCL. INSULINS > A10BJ Glucagon-like peptide-1 (GLP-1) analogues > A10BJ01 Exenatide
USP drug classification > Blood Glucose Regulators > Antidiabetic Agents > GLP-1 Receptor Agonist > Exenatide
USP drug classification > Kidney Agents > GLP-1 Receptor Agonist > Exenatide
Therapeutic category of drugs in Japan > 2  Agents affecting individual organs > 24  Hormones > 249  Miscellaneous > 2499  Others
Drug groups > Antidiabetic agent > DG02044  Hypoglycemic agent > DG01493  GLP-1 receptor agonist
Drug classes > Antidiabetic agent > DG01493  GLP-1 receptor agonist
Drug classes > Antidiabetic agent > DG02044  Hypoglycemic agent
Target-based classification of drugs > G Protein-coupled receptors > Secretin receptor family > Glucagon > GLP1R
New drug approvals in the USA [br08319.html] > New molecular entities and new therapeutic biological products
New drug approvals in Europe [br08329.html] > European public assessment reports (EPAR) authorised medicine
New drug approvals in Japan [br08318.html] > Drugs with new active ingredients
New drug approvals in the USA, Europe and Japan [br08328.html] > Approval dates by FDA, EMA and PMDA

[Comment]
GLP-1 analog
Same as: C15894
Therapeutic category: 2499
ATC code: A10BJ01
Product: D04121<US>

[Cross-references]
CAS: 141758-74-9
PubChem: 47206069
ChEBI: 64073
NIKKAJI: J1.038.138J
